L-valine biosynthesis in Cytophaga hutchinsonii (strain ATCC 33406 / DSM 1761 / CIP 103989 / NBRC 15051 / NCIMB 9469 / D465)

Class: Amino-acid biosynthesis

Sub-pathway: L-valine from pyruvate
Step 2 of 4: Ketol-acid reductoisomerase (NADP(+)), gene ilvC (CHU_1149), UniProt Q11VZ3, EC 1.1.1.86
  (2R)-2,3-dihydroxy-3-methylbutanoate + NADP(+) = (2S)-2-acetolactate + NADPH + H(+) [RHEA:22068]
  (2R,3R)-2,3-dihydroxy-3-methylpentanoate + NADP(+) = (S)-2-ethyl-2-hydroxy-3-oxobutanoate + NADPH + H(+) [RHEA:13493]
  Cofactors: Mg(2+)
  Evidence for the pathway: by sequence model
Step 3 of 4: Dihydroxy-acid dehydratase, gene ilvD (CHU_3745), UniProt Q11NN5, EC 4.2.1.9
  (2R)-2,3-dihydroxy-3-methylbutanoate => 3-methyl-2-oxobutanoate + H2O [RHEA:24809]
  (2R,3R)-2,3-dihydroxy-3-methylpentanoate => (S)-3-methyl-2-oxopentanoate + H2O [RHEA:27694]
  Cofactors: [2Fe-2S] cluster, Mg(2+)
  Function: Functions in the biosynthesis of branched-chain amino acids. Catalyzes the dehydration of (2R,3R)-2,3-dihydroxy-3-methylpentanoate (2,3-dihydroxy-3-methylvalerate) into 2-oxo-3-methylpentanoate (2-oxo-3-methylvalerate) and of (2R)-2,3-dihydroxy-3-methylbutanoate (2,3-dihydroxyisovalerate) into 2-oxo-3-methylbutanoate (2-oxoisovalerate), the penultimate precursor to L-isoleucine and L-valine, respectively.
  Evidence for the pathway: by sequence model
